MNXR124063: reaction in the MetaNetX namespace

Reaction: H(+) (MNXM1) [side 1] + ADP (MNXM40333) [side 1] + L,L-homocystine (MNXM734834) [side 1] + phosphate (MNXM9) [side 1] = ATP (MNXM3) [side 1] + L,L-homocystine (MNXM734834) [side 2] + H2O (WATER) [side 1]
Mass and charge balanced. Transport between compartments.
Compounds:
- H(+) (MNXM1; mnx:PROTON), H, charge 1, SMILES [H+]
- ADP (MNXM40333; chebi:456216), C10H12N5O10P2, charge -3, SMILES NC1=NC=NC2=C1N=CN2[C@@H]1O[C@H](COP(=O)([O-])OP(=O)([O-])[O-])[C@@H](O)[C@H]1O
- L,L-homocystine (MNXM734834; chebi:140613), C8H16N2O4S2, charge 0, SMILES [NH3+][C@@H](CCSSCC[C@H]([NH3+])C(=O)[O-])C(=O)[O-]
- phosphate (MNXM9; chebi:43474), HO4P, charge -2, SMILES [H]OP(=O)([O-])[O-]
- ATP (MNXM3; chebi:30616), C10H12N5O13P3, charge -4, SMILES NC1=NC=NC2=C1N=CN2[C@@H]1O[C@H](COP(=O)([O-])OP(=O)([O-])OP(=O)([O-])[O-])[C@@H](O)[C@H]1O
- H2O (WATER; mnx:WATER), H2O, charge 0, SMILES [H]O[H]
EC numbers: 7.4.2

The same reaction in each source database:
- MetaCyc TRANS-RXN0-617: ATP [inside] + L,L-homocystine [outside] + H2O [inside] => ADP [inside] + L,L-homocystine [inside] + phosphate [inside] + H+ [inside]
- ModelSEED rxn44010: H2O [inside] + ATP [inside] + Homocystine [outside] = ADP [inside] + Phosphate [inside] + H+ [inside] + Homocystine [inside]
